Reaction: 2 cis-caffeic acid + O2 = 2 (2Z)-3-(3,4-dioxocyclohexa-1,5-dien-1-yl)prop-2-enoate + 2 H(+) + 2 H2O
Mass and charge balanced.
Compounds:
- cis-caffeic acid (MNXM1370995; chebi:17395), C9H8O4, charge 0, SMILES O=C(O)/C=C\C1=CC(O)=C(O)C=C1
- O2 (MNXM735438; chebi:15379), O2, charge 0, SMILES O=O
- (2Z)-3-(3,4-dioxocyclohexa-1,5-dien-1-yl)prop-2-enoate (MNXM165282; metacycM:CPD-8094), C9H5O4, charge -1, SMILES O=C([O-])/C=C\C1=CC(=O)C(=O)C=C1
- H(+) (MNXM1; mnx:PROTON), H, charge 1, SMILES [H+]
- H2O (WATER; mnx:WATER), H2O, charge 0, SMILES [H]O[H]

The same reaction in each source database:
- MetaCyc: 2 cis-caffeate + dioxygen => 2 (2Z)-3-(3,4-dioxocyclohexa-1,5-dien-1-yl)prop-2-enoate + 2 H2O
- ModelSEED: O2 + 2 (2Z)-3-(3,4-dihydroxyphenyl)prop-2-enoic acid = 2 H2O + 2 3-(2-propenoic acid)-o-benzoquinone

Names: RXN-8332.c; RXN-8332.d; RXN-8332; rxn1344_m; catechol oxidase
EC numbers: 1.10.3.1 (catechol oxidase)
Source identifiers: MetaCyc RXN-8332, ModelSEED rxn24821, ModelSEED rxn24822, ModelSEED rxn33252
MetaNetX MNXR122268
